Drug: Rifapentine (USAN/INN)
KEGG drug D00879
Also called: Priftin (TN)

## Properties
- Formula: C47H64N4O12
- Exact mass: 876.4521
- Mol weight: 877.03

## Efficacy
- Antibacterial, RNA polymerase inhibitor

## Diseases
- Active pulmonary tuberculosis

## Targets
- DNA-directed RNA polymerase subunit beta

## Pathways of the targets
- RNA polymerase (ko03020)

## Interactions
- CYP induction: CYP3A4, CYP2C8, CYP2C9

## Class
- Antibacterial
- DG01966  Antitubercular
- DG01598  Rifamycin antibiotic
- Metabolizing enzyme inducer
- DG01640  CYP2C8 inducer
- DG02886  CYP2C9 inducer
- DG02853  CYP3A/CYP3A4 inducer
- DG01635  CYP3A4 inducer

## Classification
- Anatomical Therapeutic Chemical (ATC) classification > J ANTIINFECTIVES FOR SYSTEMIC USE > J04 ANTIMYCOBACTERIALS > J04A DRUGS FOR TREATMENT OF TUBERCULOSIS > J04AB Antibiotics > J04AB05 Rifapentine
- USP drug classification > Antimycobacterials > Antituberculars > Rifapentine
- Drug groups > Antibacterial > DG01966  Antitubercular > DG01598  Rifamycin antibiotic
- Drug groups > Metabolizing enzyme inducer > DG01640  CYP2C8 inducer
- Drug groups > Metabolizing enzyme inducer > DG02886  CYP2C9 inducer
- Drug groups > Metabolizing enzyme inducer > DG02853  CYP3A/CYP3A4 inducer > DG01635  CYP3A4 inducer
- Antimicrobials > Antibacterials > Nucleic acid synthesis inhibitor > Rifamycin
- Antimicrobials abbreviations > Antibacterials > Nucleic acid synthesis inhibitor > Rifamycin
- Drug metabolizing enzymes and transporters [br08309.html] > Drug metabolizing enzymes

## Comment
- Rifamycin derivative
- Same as: C08059
- ATC code: J04AB05
- Product: D00879<US>

## Cross-references
- CAS: 61379-65-5
- PubChem: 7847943
- ChEBI: 45304
- PDB-CCD: RPT[PDBj]
- LigandBox: D00879
- J-GLOBAL: J18.479I
